gluconate 5-dehydrogenase
EC 1.1.1.69
Class: Oxidoreductases > Acting on the CH-OH group of donors > With NAD+ or NADP+ as acceptor
Systematic name: D-gluconate:NAD(P)+ 5-oxidoreductase
Also called: 5-keto-D-gluconate 5-reductase; 5-keto-D-gluconate 5-reductase; 5-ketogluconate 5-reductase; 5-ketogluconate reductase; 5-keto-D-gluconate reductase

[Reaction]
D-gluconate + NAD(P)+ = 5-dehydro-D-gluconate + NAD(P)H + H+

[Reactions in KEGG]
D-Gluconic acid + NAD+ <=> 5-Dehydro-D-gluconate + NADH + H+ (R01738)
D-Gluconic acid + NADP+ <=> 5-Dehydro-D-gluconate + NADPH + H+ (R01740)

[Substrates]
D-gluconate; NAD+; NADP+

[Products]
5-dehydro-D-gluconate; NADH; NADPH; H+

[Orthologs]
gluconate 5-dehydrogenase (idnO, K00046): E. coli idnO

[History]
EC 1.1.1.69 created 1965, modified 1976

[References]
Ameyama M and Adachi O. 5-Keto-D-gluconate reductase from Gluconobacter suboxydans. Methods Enzymol 89:198-202 (1982)
De Ley J. 5-Ketogluconic acid reductase. Methods Enzymol 9:200-203 (1966)
OKAMOTO K. Enzymatic studies on the formation of 5-ketogluconic acid by Acetobacter suboxydans. II. 5-ketogluconate reductase. J Biochem 53:448-52 (1963) PMID:13939777
